Pathway figure: Transmembrane TNF and Its Receptors TNFR1 and TNFR2 in Mycobacterial Infections
Paper: Transmembrane TNF and Its Receptors TNFR1 and TNFR2 in Mycobacterial Infections. Andy Ruiz, et al. Int J Mol Sci. 2021 Jun;22(11):5461. PMC8196896, F3
Text mining of the figure suggests these Homo sapiens genes: TRAF2, TRAF1, TNF

Caption: tmTNF signalling pathway. (A) Forward and reverse signalling; (B) Apoptotic signal by TRAF1 and TRAF2; (C) Direct NF-kB activation by LS (leader sequence) in tmTNF; (D) Actin involvement in tm-TNF transduction; (E) Activation Induced Cell Death (AICD) by upregulation of FASL (CD95L). Continuous blue lines: activation signalling. Dotted red lines: inhibition signalling.
